Gc (MGI:MGI:95669)
Organism: Mus musculus
Type: Gene Ontology causal activity model

Annotated activities:
- Gc acts causally upstream of or within vitamin D metabolic process [direct assay: PMID 15225763]